Lrp2 (MGI:MGI:95794)
Organism: Mus musculus
Type: Gene Ontology causal activity model

Annotated activities:
- Lrp2 acts causally upstream of or within coronary vasculature development [mutant phenotype: PMID 25807483]
- Lrp2 acts causally upstream of or within forebrain development (results in development of telencephalon) [mutant phenotype: PMID 15623804]
- Lrp2 acts causally upstream of or within receptor-mediated endocytosis [mutant phenotype: PMID 10052453]
- Lrp2 acts causally upstream of or within aorta development [mutant phenotype: PMID 25807483]
- Lrp2 acts causally upstream of or within kidney development [mutant phenotype: PMID 27002738]
- Lrp2 acts causally upstream of or within ventricular septum development [mutant phenotype: PMID 25807483]
- Lrp2 acts causally upstream of or within vitamin metabolic process (occurs in glomerular tuft; primary input calcidiol) [mutant phenotype: PMID 10052453]
- Lrp2 acts causally upstream of or within cell population proliferation (occurs in forebrain) [mutant phenotype: PMID 15623804]
- Lrp2 acts causally upstream of or within heart development [mutant phenotype: PMID 25807483]
- Lrp2 has protein binding; input Sorl1 [physical interaction: PMID 19047013]
- Lrp2 has signaling receptor activity [sequence similarity: PMID 10052453]
Other statements:
- Lrp2 (located in Golgi apparatus (part of primitive endoderm; part of endodermal cell)) [direct assay: PMID 15616221]
- Lrp2 (located in apical part of cell (part of endodermal cell; part of primitive endoderm)) [direct assay: PMID 15342463]
- Lrp2 (located in apical part of cell (part of extraembryonic visceral endoderm)) [direct assay: PMID 24586199]
- Lrp2 (located in apical part of cell (part of neurecto-epithelial cell; part of neural ectoderm)) [direct assay: PMID 15616221]
- Lrp2 (located in apical plasma membrane (part of endodermal cell; part of parietal endoderm)) [direct assay: PMID 15616221]
- Lrp2 (located in apical plasma membrane (part of endodermal cell; part of primitive endoderm)) [direct assay: PMID 15616221]
- Lrp2 (located in apical plasma membrane (part of trophectodermal cell; part of trophectoderm)) [direct assay: PMID 15616221]
- Lrp2 (located in brush border membrane (part of proximal straight tubule of outer stripe of outer medulla; part of brush border epithelial cell)) [direct assay: PMID 10662735]
- Lrp2 (located in brush border) [direct assay: PMID 12815097]
- Lrp2 (located in clathrin-coated pit (part of primitive endoderm; part of endodermal cell)) [direct assay: PMID 15616221]
- Lrp2 (located in endocytic vesicle (part of endodermal cell; part of primitive endoderm)) [direct assay: PMID 15616221]
- Lrp2 (located in endoplasmic reticulum (part of 4-8 cell stage embryo; part of early embryonic cell (metazoa))) [direct assay: PMID 15616221]
- Lrp2 (located in endoplasmic reticulum (part of compacted morula; part of early embryonic cell (metazoa))) [direct assay: PMID 15616221]
- Lrp2 (located in endoplasmic reticulum (part of primitive endoderm; part of endodermal cell)) [direct assay: PMID 15616221]
- Lrp2 (located in endosome) [direct assay: PMID 12815097]
- Lrp2 (located in membrane) [direct assay: PMID 15082773]
- Lrp2 (part of signaling receptor complex) [sequence orthology: PMID 23382219]